citrulline degradation

Organism: Homo sapiens
Source: HumanCyc (Pathway Commons 12) CITRULLINE-DEG-PWY

Steps in order:

1. L-ornithine + carbamoyl-phosphate → L-citrulline + phosphate + H+
Equation: carbamoyl-phosphate + L-ornithine <=> H+ + phosphate + L-citrulline
Location: cytosol
Catalyst: OTCase [cytoplasm] | OTCase; inhibited by Zn2+; inhibited by dithiothreitol; inhibited by L-2-aminopentanoate; activated by 2-mercaptoethanol (EC 2.1.3.3)
Where:
  OTCase (as a complex) = complex of 3 OTCase
  L-2-aminopentanoate = L-2-aminopentanoic acid
  2-mercaptoethanol = mercaptoethanol
References, PMID: 3782067, 893420
Leads to: step 2

2. carbamoyl-phosphate + ADP + H+ → CO2 + ammonia + ATP
Equation: carbamoyl-phosphate + ADP + H+ => ammonia + ATP + CO2
Location: cytosol
EC 2.7.2.2

Members (1): OTC